Relations of Homo sapiens TNFAIP2 in Comparative Toxicogenomics Database, through Pathway Commons
Pathway Commons computed the links between genes from records about chemicals. Many just mean that two genes share a chemical or a treatment in the cited papers.

TNFAIP2 has its expression controlled by NAT10 [PMID 35877022]; NOG [PMID 27188386]; TNF [PMID 30547786].
TNFAIP2 is affected by (-)-epigallocatechin 3-gallate [PMID 22079256]; 2,3,7,8-tetrachlorodibenzodioxine [PMID 15328365, 15800033, 16611356, 18343893, 18796159, 19692669 and 11 more]; 2,4,6-tribromophenol [PMID 31675489]; 2-palmitoylglycerol [PMID 37199045]; 3,3',4,4',5-pentachlorobiphenyl [PMID 19692669, 23994337]; 4-hydroxynon-2-enal [PMID 12419474]; 6alpha-methylprednisolone [PMID 19192274]; CGP 52608 [PMID 28238834]; N(6)-dimethylallyladenine [PMID 16129123]; N(alpha)-methyl-L-tryptophan [PMID 31054353]; N-methyl-4-phenylpyridinium [PMID 24810058]; S-(1,2-dichlorovinyl)-L-cysteine [PMID 35811015]; Selenium [PMID 19244175]; aflatoxin B1 [PMID 30157460]; all-trans-retinoic acid [PMID 15498508, 16129123, 17218384, 33167477]; aristolochic acid A [PMID 33212167]; atrazine [PMID 22378314]; azathioprine [PMID 19192274]; benzo[a]pyrene [PMID 14625279, 19770486, 21995607, 22228805, 22316170, 27901495 and 3 more]; benzo[a]pyrene diol epoxide I [PMID 19150397]; bisphenol A [PMID 32387340, 33376534]; cadmium dichloride [PMID 12760830]; calcitriol [PMID 16129123]; cisplatin [PMID 27594783]; crocidolite asbestos [PMID 24160326, 25351596, 25757056].
TNFAIP2 is affected by cyclosporin A [PMID 20106945]; decabromodiphenyl ether [PMID 31675489]; diazinon [PMID 22964155]; dorsomorphin [PMID 27188386]; doxorubicin [PMID 29803840]; entinostat [PMID 27188386]; formaldehyde [PMID 17938736]; hexadecanoic acid [PMID 30547786]; hydroquinone [PMID 31256213]; ivermectin [PMID 32959892]; leflunomide [PMID 28988120]; lipopolysaccharide [PMID 25890327, 26582142, 35811015]; methotrexate [PMID 19192274]; methylmercury chloride [PMID 28001369]; nickel atom [PMID 25583101]; nickel dichloride [PMID 17312168]; nickel subsulfide [PMID 12760830]; nickel sulfate [PMID 22714537]; oleic acid [PMID 30547786]; ozone [PMID 35430440]; perfluorononanoic acid [PMID 32588087]; phenobarbital [PMID 19159669, 23091169]; phenylmercury acetate [PMID 26272509, 27188386]; potassium chromate [PMID 22079256]; prednisolone [PMID 19192274].
TNFAIP2 is affected by silicon dioxide [PMID 23806026, 25351596]; sodium arsenate [PMID 12727804]; sodium arsenite [PMID 12727804, 12760830]; sodium aurothiomalate [PMID 19192274]; sulforaphane [PMID 26833863]; tamibarotene [PMID 15498508]; temozolomide [PMID 31758290]; valproic acid [PMID 29154799]; zoledronic acid [PMID 24714768].
TNFAIP2 is in a complex with RORA.